Candidate Homo sapiens genes, from OCR of the figure and alias matching: EIF2A, ATF4, ATF6
Candidate Mus musculus genes, from OCR of the figure and alias matching: Eif2a, Atf4, Atf6

Caption: The mammalian unfolded protein response pathway. The UPR is activated upon ER stress caused by the accumulation of unfolded proteins in the lumen of the ER. UPR activation is mediated by three branches: PKR-like endoplasmic reticulum kinase (PERK), inositol-requiring kinase 1 (IRE1), and activating transcription factor 6 (ATF6). PERK and IRE1 are activated by autophosphorylation. Active PERK phosphorylates eIF2α, which inhibits overall protein translation, while selectively promoting the translation of activating transcription factor 4 (ATF4). Active IRE1 splices an intronic region from XBP1 mRNA (HAC1 in yeast) to form sXBP1, which is translated into an active transcription factor. ATF6 is translocated to the Golgi, where it is cleaved and further translocated to the nucleus. ATF6, sXBP1, and ATF4 activate downstream signaling cascades that increase the expression of genes that function in restoring ER homeostasis or inducing cell death under persistent ER stress.
Paper: The Role of the UPR Pathway in the Pathophysiology and Treatment of Bipolar Disorder. Mahmoud Suliman, et al. Front Cell Neurosci. 2021;15:735622. PMC8439382, F1
Pathway figure: The UPR Pathway in the Pathophysiology and Treatment of Bipolar Disorder
